# Levamlodipine malate (USAN)
KEGG drug D08941

## Properties
* Formula: C20H25ClN2O5. C4H6O5
* Exact mass: 542.1667
* Mol weight: 542.96

## Efficacy
* Antihypertensive, Vasodilator

## Targets
* CACNA1-L

## Pathways of the targets
* Calcium signaling pathway (hsa04020)
* Cardiac muscle contraction (hsa04260)
* Adrenergic signaling in cardiomyocytes (hsa04261)
* Vascular smooth muscle contraction (hsa04270)

## Class
* Cardiovascular agent
* DG03231  Antihypertensive
* DG01928  Dihydropyridine calcium channel blocker

## Classification
* Anatomical Therapeutic Chemical (ATC) classification > C CARDIOVASCULAR SYSTEM > C08 CALCIUM CHANNEL BLOCKERS > C08C SELECTIVE CALCIUM CHANNEL BLOCKERS WITH MAINLY VASCULAR EFFECTS > C08CA Dihydropyridine derivatives > C08CA17 Levamlodipine
* Drug groups > Cardiovascular agent > DG03231  Antihypertensive > DG01928  Dihydropyridine calcium channel blocker
* Target-based classification of drugs > Ion channels > Voltage-gated ion channels > Calcium channels > CACNA1-L

## Comment
* Dihydropyridine derivative
* See Amlodipine
* Treatment of Hypertension, Chronic stable angina, Vasospastic angina
* ATC code: C08CA17
* Chemical structure group: DG03091
* Product (DG03091): D11723<US>

## Cross-references
* CAS: 736178-83-9
* PubChem: 96025624
* LigandBox: D08941
